cell division protein FtsA
KEGG ortholog K03590
Symbol: ftsA

[Pathways]
Cell cycle - Caulobacter (map04112)

[Functional classification]
KEGG Orthology (KO) > Brite Hierarchies > Protein families: genetic information processing > Chromosome and associated proteins
KEGG Orthology (KO) > Brite Hierarchies > Protein families: signaling and cellular processes > Cytoskeleton proteins
Chromosome and associated proteins > Prokaryotic type > Chromosome partitioning proteins > Divisome proteins
Cytoskeleton proteins > Prokaryotic cytoskeleton proteins > Microtubules homologs

[Genes in model organisms]
Escherichia coli K-12 MG1655: ftsA
Bacillus subtilis subsp. subtilis 168: ftsA
Pseudomonas aeruginosa PAO1: ftsA

[Cross-references]
COG: COG0849

[References]
Yi QM et al. Structure and expression of the cell division genes ftsQ, ftsA and ftsZ. J Mol Biol 184:399-412 (1985) PMID:2995680
Curtis PD and Brun YV. Getting in the loop: regulation of development in Caulobacter crescentus. Microbiol Mol Biol Rev 74:13-41 (2010) doi:10.1128/MMBR.00040-09
